Proposed pathway by which SCFAs regulate lipid metabolism in a sex-specific manner in Long–Evans rats
Intraperitoneal Administration of Short-Chain Fatty Acids Improves Lipid Metabolism of Long–Evans Rats in a Sex-Specific Manner. Shrushti Shah, et al. Nutrients. 2021 Mar;13(3):892. PMC8000072, Figure 6

Proposed pathway by which SCFAs regulate lipid metabolism in a sex-specific manner in Long–Evans rats. Acetate, propionate, and butyrate, when administered intraperitoneally in a 60:20:20 ratio, enter portal circulation and reach the liver. Upon reaching the liver, SCFAs decrease the mRNA expression of Acc1, thereby decreasing plasma and hepatic TG levels in males, while altering TG species composed of saturated fatty acids (SFAs) in females; these alterations may elicit cardio-protective effects. SCFAs likely alter the lipid and fatty acid composition of lipoproteins, which may influence the activity of associated enzymes, such as Lcat and Cetp, and be responsible for reduced levels of plasma TC and FC in males. Although no changes were observed in Cyp7a1 gene expression, it is possible that the bile acid production pathway is affected by SCFAs. SCFAs reduced the amount of arachidonic acid (n-6 PUFA), while increasing the amount of docosahexaenoic acid (n-3 PUFA) in ChE in only females, suggesting an anti-inflammatory effect. Overall, SCFAs may provide beneficial health effects to target metabolic disorders in both males and females via targeting the regulation of lipids and lipoprotein metabolism. Acat—acyl CoA:cholesterol acyl transferase, Acc1—acetyl CoA carboxylase, Cetp—cholesteryl ester transfer protein, ChE—cholesteryl esters, Cyp7a1—cholesterol 7a hydroxylase, FCh—free cholesterol, FFA—free fatty acids, HDL—high-density lipoprotein, I.P.—intraperitoneal, Lcat—lecithin cholesterol acyltransferase, LDL—low-density lipoprotein, PL—phospholipids, SCFAs—short-chain fatty acids, TC—total cholesterol, TG—triglycerides. Up and down arrows indicate an increase and decrease, respectively.

Automatic matches of the figure's words to Homo sapiens gene names (unchecked): CYP7A1, ACAT2, TG, CETP
